Organism: Homo sapiens
Source: DisGeNet, disease

Members (3):
- CCDC8, CUL7, OBSL1

Category: Dwarfism tall vertebrae